MTR2 (SGD:S000001669)
GO-CAM causal activity model. Organism: Saccharomyces cerevisiae S288C.

Annotated activities:
- MTR2 acts in ribosomal large subunit export from nucleus [genetic interaction: PMID 17434126]
- MTR2 acts in ribosomal small subunit export from nucleus [mutant phenotype: PMID 22956913]
- MTR2 acts in poly(A)+ mRNA export from nucleus [mutant phenotype: PMID 7865887]
- MTR2 has protein binding; input MEX67 [physical interaction: PMID 10952996]
Other statements:
- MTR2 (part of nuclear RNA export factor complex) [physical interaction: PMID 9774696]
- poly(A)+ mRNA export from nucleus